Regulon: HexR regulon
Organism: Shewanella sp ANA-3
Source: RegPrecise 3
Regulator type: Transcription factor
Regulation mode: repressor (activator)
Size: 32 genes in 18 operons
Method: comparative genomics reconstruction; positions are relative to the first gene's start codon
Biological process: Central carbohydrate metabolism
Effector: 2-keto-3-deoxy-6-phosphogluconate
Regulator family: RpiR
Regulator locus tag: Shewana3_2152
Regulog: HexR - Shewanellaceae

Regulated operons:
Operon nupC
  Site: TTGAAATTAAACTCCAA at -125 (score 4.4)
  nupC (Shewana3_1039): nucleoside transporter, NupC family
Operon deoA-deoB-deoD
  Site: TTGTAATATTGCTACAG at -85 (score 4.9)
  deoA (Shewana3_1042): Thymidine phosphorylase (EC 2.4.2.4)
  deoB (Shewana3_1043): Phosphopentomutase (EC 5.4.2.7)
  deoD (Shewana3_1044): Purine nucleoside phosphorylase (EC 2.4.2.1)
Operon gnd
  Site: TGGTAATTAAGTTACAA at -82 (score 5)
  gnd (Shewana3_1677): 6-phosphogluconate dehydrogenase, decarboxylating (EC 1.1.1.44)
Operon cdd
  Site: CCGTAACAAAATTACTA at -57 (score 4.4)
  cdd (Shewana3_2573): cytidine deaminase
Operon gcvT-gcvH-gcvP
  Site: ATGTAAAAAAATTACAT at -320 (score 5.1)
  gcvT (Shewana3_3501): Aminomethyltransferase (glycine cleavage system T protein) (EC 2.1.2.10)
  gcvH (Shewana3_3500): Glycine cleavage system H protein
  gcvP (Shewana3_3499): Glycine dehydrogenase [decarboxylating] (glycine cleavage system P protein) (EC 1.4.4.2)
Operon adhE
  Site: CTGTATTTTTATTACAT at -134 (score 4.8)
  adhE (Shewana3_1788): Alcohol dehydrogenase (EC 1.1.1.1)
Operon tal-pgi
  Site: TTGTAATTTTTTTACAT at -104 (score 5.3)
  tal (Shewana3_3147): transaldolase
  pgi (Shewana3_3148): Glucose-6-phosphate isomerase (EC 5.3.1.9)
Operon mcp2
  Site: GTGTAATTTAATTACAC at -48 (score 5)
  mcp2 (Shewana3_3924): methyl-accepting chemotaxis sensory transducer
Operon nqrA-nqrB-nqrC-nqrD-nqrE-nqrF
  Site: TTGTTATAAAACTACAT at -181 (score 5)
  nqrA (Shewana3_3378): NADH:ubiquinone oxidoreductase, Na translocating, alpha subunit
  nqrB (Shewana3_3377): NADH:ubiquinone oxidoreductase, Na translocating, hydrophobic membrane protein NqrB
  nqrC (Shewana3_3376): NADH:ubiquinone oxidoreductase, Na translocating, gamma subunit
  nqrD (Shewana3_3375): NADH:ubiquinone oxidoreductase, Na translocating, hydrophobic membrane protein NqrD
  nqrE (Shewana3_3374): NADH:ubiquinone oxidoreductase, Na translocating, hydrophobic membrane protein NqrE
  nqrF (Shewana3_3373): NADH:ubiquinone oxidoreductase, Na translocating, beta subunit
Operon phk
  Site: TTGTAAGAAAATTACAA at -73 (score 5.4)
  phk (Shewana3_3145): Xylulose-5-phosphate phosphoketolase (EC 4.1.2.9)
Operon aceB-aceA
  Site: TGGTAATTAAATTACGT at -351 (score 4.7)
  aceB (Shewana3_2943): Malate synthase (EC 2.3.3.9)
  aceA (Shewana3_2942): Isocitrate lyase (EC 4.1.3.1)
Operon mcp1
  Site: CTGTAAATTTATTACAT at -77 (score 5.1)
  mcp1 (Shewana3_3950): methyl-accepting chemotaxis protein
Operon hexR
  Site: TTGTAATATAACAACAG at -250 (score 5)
  hexR (Shewana3_2152): Central carbohydrate metabolism transcription regulator HexR, RpiR family
Operon gapA2
  Site: TGGTAATTTTACTACCA at -49 (score 4.6)
  gapA2 (Shewana3_2124): glyceraldehyde-3-phosphate dehydrogenase, type I
Operon zwf-pgl-edd-eda
  Site: CTGTTGTTATATTACAA at -79 (score 5)
  zwf (Shewana3_2151): Glucose-6-phosphate 1-dehydrogenase (EC 1.1.1.49)
  pgl (Shewana3_2150): 6-phosphogluconolactonase (EC 3.1.1.31), eukaryotic type
  edd (Shewana3_2149): Phosphogluconate dehydratase (EC 4.2.1.12)
  eda (Shewana3_2148): 2-dehydro-3-deoxyphosphogluconate aldolase (EC 4.1.2.14)
Operon ppsA
  Site: TAGTAATAAAATTACAA at -112 (score 5.5)
  ppsA (Shewana3_1736): Phosphoenolpyruvate synthase (EC 2.7.9.2)
Operon gapB
  Site: CTCTAATAAAATTACAG at -183 (score 5)
  gapB (Shewana3_2122): NADPH-dependent glyceraldehyde-3-phosphate dehydrogenase (EC 1.2.1.13)
Operon pykA
  Site: TTGTAACTTTACTACAT at -76 (score 5)
  pykA (Shewana3_2153): Pyruvate kinase (EC 2.7.1.40)
